Relations of Homo sapiens SNTA1 in Comparative Toxicogenomics Database, through Pathway Commons
Pathway Commons computed the links between genes from records about chemicals. Many just mean that two genes share a chemical or a treatment in the cited papers.

SNTA1 has its expression controlled by PPARA [PMID 19710929]; TGFB1 [PMID 30165855].
SNTA1 is affected by 17beta-estradiol [PMID 30165855]; FR900359 [PMID 37730182]; N-methyl-4-phenylpyridinium [PMID 24810058]; Resveratrol [PMID 23557933]; atrazine [PMID 22378314]; benzo[a]pyrene [PMID 27901495]; caffeine [PMID 35688186]; cisplatin [PMID 27392435]; disodium selenite [PMID 18175754]; doxorubicin [PMID 29803840]; entinostat [PMID 27188386]; folic acid [PMID 21867686]; lead(0) [PMID 28903495]; menadione [PMID 20044591]; pirinixic acid [PMID 19710929]; sodium arsenite [PMID 34032870]; triclosan [PMID 30510588]; valproic acid [PMID 29154799].